N(6)-(2-hydroxyisobutanoyl)-L-lysyl-[protein] (cpd42987) in ModelSEED biochemistry

Formed in:
- 2-hydroxy-2-methylpropanoyl-CoA + L-lysyl-[protein] <=> CoA + H+ + N(6)-(2-hydroxyisobutanoyl)-L-lysyl-[protein] (rxn49604)
Consumed in:
- H2O + NAD + N(6)-(2-hydroxyisobutanoyl)-L-lysyl-[protein] <=> Nicotinamide + 2''-O-(2-hydroxyisobutanoyl)-ADP-D-ribose + L-lysyl-[protein] (rxn49619)
- H2O + N(6)-(2-hydroxyisobutanoyl)-L-lysyl-[protein] <=> 2-hydroxy-2-methylpropanoate + L-lysyl-[protein] (rxn56678)